Tnfrsf9
Organism: Mus musculus
Protein name: Tumor necrosis factor receptor superfamily member 9

Ligands in cell-cell communication lists:
Tnfsf9 (Tumor necrosis factor ligand superfamily member 9): listed by Baccin 2020, Cain 2020, CellChatDB v2, CellTalkDB, ConnectomeDB2025, NicheNet v1, OmniPath ligrecextra, Skelly 2018, Yuzwa 2016; CD137 signalling; secreted signaling; KEGG: mmu04060; stimulation; Cytokine; membrane ligand; curators' verdict: correct; PMID 30545939, 13130507, 8088337, 9045669, 16596186, 33961781, 30355497, 29720398, 11239407, 29720399